7-amino-4-chloromethylcoumarin
Homo sapiens, Comparative Toxicogenomics Database, MeSH C453681

Interactions in context:
- GSTT1 protein mutant form results in increased metabolism of 7-amino-4-chloromethylcoumarin (PMID 17011574)
